Compound: Indolylmethylthiohydroximate
KEGG compound C16516
Also called: (E)-2-(1H-Indol-3-yl)-1-thioacetohydroximate

Properties
- Formula: C10H10N2OS
- Exact mass: 206.0514
- Mol weight: 206.27

Reactions
- Indolylmethylthiohydroximate + UDP-glucose <=> Indolylmethyl-desulfoglucosinolate + UDP (R08164, EC 2.4.1.195)
- S-(Indolylmethylthiohydroximoyl)-L-cysteine + H2O <=> Indolylmethylthiohydroximate + Pyruvate + Ammonia (R08170, EC 4.4.1.-)

Pathways
- Glucosinolate biosynthesis (map00966)
- Metabolic pathways (map01100)
- Biosynthesis of secondary metabolites (map01110)
- 2-Oxocarboxylic acid metabolism (map01210)

Modules
- Glucosinolate biosynthesis, tryptophan => glucobrassicin (M00370)

Cross-references
- PubChem: 51090845
- ChEBI: 80544
- KNApSAcK: C00007397
- J-GLOBAL: J2.599.576G
